Pathway: CDP-diacylglycerol biosynthesis
Organism: Klebsiella variicola (strain 342) (Klebsiella pneumoniae)

Class: Phospholipid metabolism

Sub-pathway: CDP-diacylglycerol from sn-glycerol 3-phosphate
Step 1 of 3: Glycerol-3-phosphate acyltransferase, gene plsB (KPK_5247), UniProt B5XXZ1, EC 2.3.1.15
  sn-glycerol 3-phosphate + an acyl-CoA = a 1-acyl-sn-glycero-3-phosphate + CoA [RHEA:15325]
  Location: Cell inner membrane; Peripheral membrane protein; Cytoplasmic side
  Evidence for the pathway: by sequence model
